ScaP, Cytochrome P450 (MITE MITE0000528; uniprot UPI001160DEFE)

Cofactors: Heme, NADP, Fe
C–N bond formation between W-W on the core peptide WHIW

Reaction 1: biaryl bond formation, cyclization, oxidation. ScaP installs a C-N cross-link (Trp1-C to Trp4-N) on the motif WHIW of ScaA precursor peptide. The mature product Canumycin, is trimethylated at the free N-terminus of the Trp1 residue by the N-methyltransferase. ScaA: MRKLLRRVTGRRVNRQAWHIW
  CCC(C)C(NC(=O)C(Cc1c[nH]cn1)NC(=O)C(Cc1c[nH]c2ccccc12)NC(=O)C(C)NC(=O)C(CCC(N)=O)NC(=O)C(CCCNC(=N)N)NC(=O)C(CC(N)=O)NC(=O)C(NC(=O)C(CCCNC(=N)N)NC(=O)C(CCCNC(=N)N)NC(=O)CNC(=O)C(NC(=O)C(NC(=O)C(CCCNC(=N)N)NC(=O)C(CCCNC(=N)N)NC(=O)C(CC(C)C)NC(=O)C(CC(C)C)NC(=O)C(CCCCN)NC(=O)C(CCCNC(=N)N)NC(=O)C(N)CCSC)C(C)C)C(C)O)C(C)C)C(=O)NC(Cc1c[nH]c2ccccc12)C(=O)O => CCC(C)C1NC(=O)C(Cc2c[nH]cn2)NC(=O)C(NC(=O)C(C)NC(=O)C(CCC(N)=O)NC(=O)C(CCCNC(=N)N)NC(=O)C(CC(N)=O)NC(=O)C(NC(=O)C(CCCNC(=N)N)NC(=O)C(CCCNC(=N)N)NC(=O)CNC(=O)C(NC(=O)C(NC(=O)C(CCCNC(=N)N)NC(=O)C(CCCNC(=N)N)NC(=O)C(CC(C)C)NC(=O)C(CC(C)C)NC(=O)C(CCCCN)NC(=O)C(CCCNC(=N)N)NC(=O)C(N)CCSC)C(C)C)C(C)O)C(C)C)Cc2c[nH]c3ccc(cc23)-n2cc(c3ccccc32)CC(C(=O)O)NC1=O [intermediate]
  reaction SMARTS: [#6:1]-[#6:2]-[#6:3](-[#6:5](-[#6:177](-[#7:179]-[#6:180](-[#6:191](-[#8:193])=[#8:192])-[#6:181]-[#6:182]1:[#6:190]2:[#6:185](:[#6:186]:[#6:187]:[#6:188]:[#6:189]:2):[#7:184]:[#6:183]:1)=[#8:178])-[#7:6]-[#6:7](-[#6:9](-[#7:16]-[#6:17](-[#6:19](-[#7:30]-[#6:31](-[#6:33](-[#7:35]-[#6:36](-[#6:38](-[#7:44]-[#6:45](-[#6:47](-[#7:55]-[#6:56](-[#6:58](-[#7:63]-[#6:64](-[#6:66](-[#6:174](-[#6:176])-[#6:175])-[#7:67]-[#6:68](-[#6:70](-[#7:78]-[#6:79](-[#6:81](-[#7:89]-[#6:90](-[#6:92]-[#7:93]-[#6:94](-[#6:96](-[#6:171](-[#8:173])-[#6:172])-[#7:97]-[#6:98](-[#6:100](-[#6:168](-[#6:170])-[#6:169])-[#7:101]-[#6:102](-[#6:104](-[#7:112]-[#6:113](-[#6:115](-[#7:123]-[#6:124](-[#6:126](-[#7:131]-[#6:132](-[#6:134](-[#7:139]-[#6:140](-[#6:142](-[#7:148]-[#6:149](-[#6:151](-[#7:159]-[#6:160](-[#6:162](-[#6:164]-[#6:165]-[#16:166]-[#6:167])-[#7:163])=[#8:161])-[#6:152]-[#6:153]-[#6:154]-[#7:155]-[#6:156](-[#7:158])=[#7:157])=[#8:150])-[#6:143]-[#6:144]-[#6:145]-[#6:146]-[#7:147])=[#8:141])-[#6:135]-[#6:136](-[#6:138])-[#6:137])=[#8:133])-[#6:127]-[#6:128](-[#6:130])-[#6:129])=[#8:125])-[#6:116]-[#6:117]-[#6:118]-[#7:119]-[#6:120](-[#7:122])=[#7:121])=[#8:114])-[#6:105]-[#6:106]-[#6:107]-[#7:108]-[#6:109](-[#7:111])=[#7:110])=[#8:103])=[#8:99])=[#8:95])=[#8:91])-[#6:82]-[#6:83]-[#6:84]-[#7:85]-[#6:86](-[#7:88])=[#7:87])=[#8:80])-[#6:71]-[#6:72]-[#6:73]-[#7:74]-[#6:75](-[#7:77])=[#7:76])=[#8:69])=[#8:65])-[#6:59]-[#6:60](=[#8:62])-[#7:61])=[#8:57])-[#6:48]-[#6:49]-[#6:50]-[#7:51]-[#6:52](-[#7:54])=[#7:53])=[#8:46])-[#6:39]-[#6:40]-[#6:41](=[#8:43])-[#7:42])=[#8:37])-[#6:34])=[#8:32])-[#6:20]-[#6:21]1:[#6:29]2:[#6:24](:[#6:25]:[#6:26]:[#6:27]:[#6:28]:2):[#7:23]:[#6:22]:1)=[#8:18])-[#6:10]-[#6:11]1:[#7:15]:[#6:14]:[#7:13]:[#6:12]:1)=[#8:8])-[#6:4]>>[#6:1]-[#6:2]-[#6:3](-[#6:5]1-[#6:177](-[#7:179]-[#6:180](-[#6:191](-[#8:193])=[#8:192])-[#6:181]-[#6:182]2:[#6:190]3:[#6:185](:[#6:186]:[#6:187]:[#6:188]:[#6:189]:3):[#7:184](-[#6:27]3:[#6:28]:[#6:29]4:[#6:24](:[#6:25]:[#6:26]:3):[#7:23]:[#6:22]:[#6:21]:4-[#6:20]-[#6:19](-[#7:30]-[#6:31](-[#6:33](-[#7:35]-[#6:36](-[#6:38](-[#7:44]-[#6:45](-[#6:47](-[#7:55]-[#6:56](-[#6:58](-[#7:63]-[#6:64](-[#6:66](-[#6:174](-[#6:175])-[#6:176])-[#7:67]-[#6:68](-[#6:70](-[#7:78]-[#6:79](-[#6:81](-[#7:89]-[#6:90](-[#6:92]-[#7:93]-[#6:94](-[#6:96](-[#6:171](-[#8:173])-[#6:172])-[#7:97]-[#6:98](-[#6:100](-[#6:168](-[#6:169])-[#6:170])-[#7:101]-[#6:102](-[#6:104](-[#7:112]-[#6:113](-[#6:115](-[#7:123]-[#6:124](-[#6:126](-[#7:131]-[#6:132](-[#6:134](-[#7:139]-[#6:140](-[#6:142](-[#7:148]-[#6:149](-[#6:151](-[#7:159]-[#6:160](-[#6:162](-[#6:164]-[#6:165]-[#16:166]-[#6:167])-[#7:163])=[#8:161])-[#6:152]-[#6:153]-[#6:154]-[#7:155]-[#6:156](-[#7:158])=[#7:157])=[#8:150])-[#6:143]-[#6:144]-[#6:145]-[#6:146]-[#7:147])=[#8:141])-[#6:135]-[#6:136](-[#6:138])-[#6:137])=[#8:133])-[#6:127]-[#6:128](-[#6:129])-[#6:130])=[#8:125])-[#6:116]-[#6:117]-[#6:118]-[#7:119]-[#6:120](-[#7:122])=[#7:121])=[#8:114])-[#6:105]-[#6:106]-[#6:107]-[#7:108]-[#6:109](-[#7:111])=[#7:110])=[#8:103])=[#8:99])=[#8:95])=[#8:91])-[#6:82]-[#6:83]-[#6:84]-[#7:85]-[#6:86](-[#7:88])=[#7:87])=[#8:80])-[#6:71]-[#6:72]-[#6:73]-[#7:74]-[#6:75](-[#7:77])=[#7:76])=[#8:69])=[#8:65])-[#6:59]-[#6:60](=[#8:62])-[#7:61])=[#8:57])-[#6:48]-[#6:49]-[#6:50]-[#7:51]-[#6:52](-[#7:54])=[#7:53])=[#8:46])-[#6:39]-[#6:40]-[#6:41](=[#8:43])-[#7:42])=[#8:37])-[#6:34])=[#8:32])-[#6:17](=[#8:18])-[#7:16]-[#6:9](-[#6:10]-[#6:11]3:[#7:15]:[#6:14]:[#7:13]:[#6:12]:3)-[#6:7](=[#8:8])-[#7:6]-1):[#6:183]:2)=[#8:178])-[#6:4]
  evidence: Heterologous expression; doi:10.1021/jacs.3c07416

References: doi:10.1021/jacs.3c07416